Reaction: D-mannose + (GlcNAc)2(Man)8(Asn)1 = N-{alpha-Man-(1->3)-[alpha-Man-(1->2)-alpha-Man-(1->6)]-alpha-Man-(1->6)-[alpha-Man-(1->6)-[alpha-Man-(1->2)-alpha-Man-(1->2)]-alpha-Man-(1->3)]-beta-Man-(1->4)-beta-GlcnAc-(1->4)-beta-GlcNAc}-L-Asn residue + H2O
Not balanced or not checked.
Compounds:
- D-mannose (MNXM1364107; chebi:4208), C6H12O6, charge 0, SMILES OC[C@H]1OC(O)[C@@H](O)[C@@H](O)[C@@H]1O
- (GlcNAc)2(Man)8(Asn)1 (MNXM174085; seedM:cpd21702)
- N-{alpha-Man-(1->3)-[alpha-Man-(1->2)-alpha-Man-(1->6)]-alpha-Man-(1->6)-[alpha-Man-(1->6)-[alpha-Man-(1->2)-alpha-Man-(1->2)]-alpha-Man-(1->3)]-beta-Man-(1->4)-beta-GlcnAc-(1->4)-beta-GlcNAc}-L-Asn residue (MNXM2842; chebi:59092), C74H122N4O57*2, charge 0, SMILES [*]N[C@@H](CC(=O)N[C@@H]1O[C@H](CO)[C@@H](O[C@@H]2O[C@H](CO)[C@@H](O[C@@H]3O[C@H](CO[C@H]4O[C@H](CO[C@H]5O[C@H](CO)[C@@H](O)[C@H](O)[C@@H]5O[C@H]5O[C@H](CO)[C@@H](O)[C@H](O)[C@@H]5O)[C@@H](O)[C@H](O[C@H]5O[C@H](CO)[C@@H](O)[C@H](O)[C@@H]5O)[C@@H]4O)[C@@H](O)[C@H](O[C@H]4O[C@H](CO[C@H]5O[C@H](CO)[C@@H](O)[C@H](O)[C@@H]5O)[C@@H](O)[C@H](O)[C@@H]4O[C@H]4O[C@H](CO)[C@@H](O)[C@H](O)[C@@H]4O[C@H]4O[C@H](CO)[C@@H](O)[C@H](O)[C@@H]4O)[C@@H]3O)[C@H](O)[C@H]2NC(C)=O)[C@H](O)[C@H]1NC(C)=O)C([*])=O
- H2O (WATER; mnx:WATER), H2O, charge 0, SMILES [H]O[H]

The same reaction in each source database:
- ModelSEED: H2O + (GlcNAc)2(Man)9(Asn)1 = D-Mannose + (GlcNAc)2(Man)8(Asn)1

Names: alpha 1,2-mannosyloligosaccharide alpha-D-mannohydrolase

Source identifiers: ModelSEED rxn39765
MetaNetX MNXR183161
